A drug

Properties
* Source: Strychnos nux-vomica
* Component: Strychnine, Brucine, Vomicine, Loganin, alpha-Colubrine, beta-Colubrine, 11-Methoxystrychnine, Pseudostrychnine, Pseudobrucine, Struxine

Efficacy
* Bitter stomachic, Gastric secretion accelarator

Name of this drug: Nux vomica (JP18)
KEGG drug D04381

Classification
* Risk category of Japanese OTC drugs > Second-class OTC drugs > Crude drugs > Nux vomica
* Risk category of Japanese OTC drugs > Third-class OTC drugs > Crude drugs > Nux vomica
* Crude drugs > Dicot plants: asterids > Loganiaceae (logania family)
* Drugs listed in the Japanese Pharmacopoeia > Crude drugs

Comment
* Loganiaceae (logania family) Nux vomica seed
* Major component: Strychnine

Cross-references
* CAS: 8046-97-7
* PubChem: 17398082
